A compound

[Pathways]
  Glucosinolate biosynthesis (map00966)
  Biosynthesis of secondary metabolites (map01110)

The compound described above: (E)-1-(L-Cysteinylglycine-S-yl)-N-hydroxy-omega-(methylsulfanyl)pentan-1-imine
KEGG compound C23238
